CARF (calcium responsive transcription factor)
Homo sapiens, CollecTRI

Content: signed transcription factor to target gene interactions collected from curated and text-mined resources

Activated targets (1):
- BDNF (brain derived neurotrophic factor): ExTRI, GOA; PMID 11832218, 11832226, 20519520, 20523734, 21565403

Targets with no sign in the literature, counted as activated by default (2):
- CDKN2AIP (CDKN2A interacting protein): ExTRI; PMID 12581788
- CREBBP (CREB binding lysine acetyltransferase): ExTRI; PMID 10064599
